iYS1720: Nucleotide Salvage Pathway
Organism: Salmonella pan-reactome
124 reactions and 55 genes.

reaction | equation | compartment | EC | gene rule | PMID
ADK1: Adenylate kinase | AMP + ATP => 2 ADP | cytosol | 2.7.4.3 | Adk [STM0488] | -
ADK3: Adentylate kinase (GTP) | AMP + GTP <=> ADP + GDP | cytosol | 2.7.4.10, 2.7.4.4 | Adk [STM0488] | -
ADNCYC: Adenylate cyclase | ATP => CAMP + Diphosphate | cytosol | 4.6.1.1 | CyaA [STM3939] | -
PDE1: 3',5'-cyclic-nucleotide phosphodiesterase | CAMP + H2O => AMP + H+ | cytosol | 3.1.4.53, 3.1.4.17 | - | -
ADPRDP: ADPribose diphosphatase | ADPribose + H2O => AMP + 2 H+ + Alpha-D-Ribose 5-phosphate | cytosol | 3.6.1.13 | YqiE [STM3185] | -
ATPHs: ATP amine hydrolysis (spontaneous) | ATP + H2O + H+ => ITP + Ammonium | cytosol | 3.5.4.17, 3.5.4.18 | none (spontaneous) | -
ADK4: Adentylate kinase (ITP) | AMP + ITP <=> ADP + IDP | cytosol | - | Adk [STM0488] | -
NTP10: Nucleoside-triphosphatase (ITP) | H2O + ITP => H+ + IDP + Phosphate | cytosol | 3.6.1.5 | YjjX [STM4584] or YjeQ [STM4349] | -
NTPP9: Nucleoside triphosphate pyrophosphorylase (itp) | H2O + ITP => H+ + IMP + Diphosphate | cytosol | 3.6.1.8, 3.6.1.-, 3.6.1.9 | YggV [STM3103] | -
NTD11: 5'-nucleotidase (IMP) | H2O + IMP => Inosine + Phosphate | cytosol | 3.1.3.5, 3.1.3.99 | SurE [STM2927] | -
INSH: Inosine hydrolase | H2O + Inosine => Hypoxanthine + D-Ribose | cytosol | 3.2.2.8, 3.2.2.2, 3.2.2.1 | RihC [STM0051] | -
HXPRT: Hypoxanthine phosphoribosyltransferase (Hypoxanthine) | Hypoxanthine + 5-Phospho-alpha-D-ribose 1-diphosphate => IMP + Diphosphate | cytosol | 2.4.2.8 | Gpt [STM0317] or Hpt [STM0170] | -
PUNP5: Purine-nucleoside phosphorylase (Inosine) | Inosine + Phosphate <=> Hypoxanthine + Alpha-D-Ribose 1-phosphate | cytosol | 2.4.2.15, 2.4.2.1 | DeoD [STM4570] | -
PUNP6: Purine-nucleoside phosphorylase (Deoxyinosine) | Deoxyinosine + Phosphate <=> 2-Deoxy-D-ribose 1-phosphate + Hypoxanthine | cytosol | 2.4.2.1, 2.4.2.4 | DeoD [STM4570] | -
PUNP2: Purine-nucleoside phosphorylase (Deoxyadenosine) | Deoxyadenosine + Phosphate <=> 2-Deoxy-D-ribose 1-phosphate + Adenine | cytosol | 2.4.2.1 | DeoD [STM4570] | -
PUNP4: Purine-nucleoside phosphorylase (Deoxyguanosine) | Deoxyguanosine + Phosphate <=> 2-Deoxy-D-ribose 1-phosphate + Guanine | cytosol | 2.4.2.1, 2.4.2.4 | XapA [STM2422] or DeoD [STM4570] | -
TMDPP: Thymidine phosphorylase | Phosphate + Thymidine <=> 2-Deoxy-D-ribose 1-phosphate + Thymine | cytosol | 2.4.2.4, 2.4.2.2 | DeoA [STM4568] | -
DURIPP: Deoxyuridine phosphorylase | Deoxyuridine + Phosphate <=> 2-Deoxy-D-ribose 1-phosphate + Uracil | cytosol | 2.4.2.3, 2.4.2.1, 2.4.2.4, 2.4.2.2 | DeoA [STM4568] or DeoD [STM4570] | -
PYNP2r: Pyrimidine-nucleoside phosphorylase (uracil) | Phosphate + Uridine <=> Alpha-D-Ribose 1-phosphate + Uracil | cytosol | 2.4.2.3, 2.4.2.2 | Udp [STM3968] | -
PUNP1: Purine-nucleoside phosphorylase (Adenosine) | Adenosine + Phosphate <=> Adenine + Alpha-D-Ribose 1-phosphate | cytosol | 2.4.2.1 | DeoD [STM4570] | -
ADPT: Adenine phosphoribosyltransferase | Adenine + 5-Phospho-alpha-D-ribose 1-diphosphate => AMP + Diphosphate | cytosol | 2.4.2.8, 2.4.2.7 | Apt [STM0483] | -
PUNP3: Purine-nucleoside phosphorylase (Guanosine) | Guanosine + Phosphate <=> Guanine + Alpha-D-Ribose 1-phosphate | cytosol | 2.4.2.15, 2.4.2.1 | DeoD [STM4570] | -
GUAPRT: Guanine phosphoribosyltransferase | Guanine + 5-Phospho-alpha-D-ribose 1-diphosphate => GMP + Diphosphate | cytosol | 2.4.2.8, 2.4.2.7, 2.4.2.22 | Gpt [STM0317] or Hpt [STM0170] | -
GK1: Guanylate kinase (GMP:ATP) | ATP + GMP <=> ADP + GDP | cytosol | 2.7.4.8 | Gmk [STM3740] | -
NTD9: 5'-nucleotidase (GMP) | GMP + H2O => Guanosine + Phosphate | cytosol | 3.1.3.5 | SurE [STM2927] | -
GSNK: Guanosine kinase | ATP + Guanosine => ADP + GMP + H+ | cytosol | 2.7.1.73 | Gsk [STM0491] | -
PUNP7: Purine-nucleoside phosphorylase (Xanthosine) | Phosphate + Xanthosine <=> Alpha-D-Ribose 1-phosphate + Xanthine | cytosol | 2.4.2.1, 2.4.2.- | XapA [STM2422] | -
XPPT: Xanthine phosphoribosyltransferase | 5-Phospho-alpha-D-ribose 1-diphosphate + Xanthine => Diphosphate + Xanthosine 5'-phosphate | cytosol | 2.4.2.8, 2.4.2.22 | Gpt [STM0317] | -
NTD10: 5'-nucleotidase (XMP) | H2O + Xanthosine 5'-phosphate => Phosphate + Xanthosine | cytosol | 3.1.3.5 | SurE [STM2927] | -
XTSNH: Xanthosine hydrolase | H2O + Xanthosine => D-Ribose + Xanthine | cytosol | 3.2.2.1 | RihC [STM0051] | -
UPPRT: Uracil phosphoribosyltransferase | 5-Phospho-alpha-D-ribose 1-diphosphate + Uracil => Diphosphate + UMP | cytosol | 2.4.2.9 | Upp [STM2498] | -
NTD2: 5'-nucleotidase (UMP) | H2O + UMP => Phosphate + Uridine | cytosol | 3.1.3.5 | None [STM4559_S] or SurE [STM2927] | -
URIK2: Uridine kinase (GTP:Uridine) | GTP + Uridine => GDP + H+ + UMP | cytosol | 2.7.1.48 | Udk [STM2122] | -
UMPK: UMP kinase | ATP + UMP <=> ADP + UDP | cytosol | 2.7.4.4, 2.7.4.22, 2.7.4.14 | Cmk [STM0980] or PyrH [STM0218] | -
INSK: Insosine kinase | ATP + Inosine => ADP + H+ + IMP | cytosol | 2.7.1.73 | Gsk [STM0491] | -
CMPN: CMP nucleosidase | CMP + H2O => Cytosine + Alpha-D-Ribose 5-phosphate | cytosol | 3.2.2.10 | - | -
CSND: Cytosine deaminase | Cytosine + H2O + H+ => Ammonium + Uracil | cytosol | 3.5.4.1 | None [STM3334] | -
GTPHs: GTP amine hydrolysis (spontaneous) | GTP + H2O + H+ => Ammonium + XTP | cytosol | - | none (spontaneous) | -
NTP12: Nucleoside-triphosphatase (XTP) | H2O + XTP => H+ + Phosphate + XDP | cytosol | 3.6.1 | YjjX [STM4584] | -
NTPP11: Nucleoside triphosphate pyrophosphorylase (xtp) | H2O + XTP => H+ + Diphosphate + Xanthosine 5'-phosphate | cytosol | 3.6.1.66, 3.6.1.- | YggV [STM3103] | -
NDPK1: Nucleoside-diphosphate kinase (ATP:GDP) | ATP + GDP <=> ADP + GTP | cytosol | 2.7.4.6 | Adk [STM0488] or Ndk [STM2526] | -
NDPK2: Nucleoside-diphosphate kinase (ATP:UDP) | ATP + UDP <=> ADP + UTP | cytosol | 2.7.4.6 | Adk [STM0488] or Ndk [STM2526] | -
NTPP8: Nucleoside triphosphate pyrophosphorylase (utp) | H2O + UTP => H+ + Diphosphate + UMP | cytosol | 3.6.1.8, 3.6.1.9 | MazG [STM2954] | -
RNTR4c: Ribonucleoside-triphosphate reductase (UTP) (flavodoxin) | Flavodoxin (reduced) - obsolete + UTP => DUTP + Flavodoxin (oxidized) - obsolete + H2O | cytosol | - | (FldA [STM0694] and Fpr [STM4084] and NrdD [STM4452] and NrdG [STM4451]) or (FldB [STM3045] and NrdD [STM4452]) or (FldA [STM0694] and NrdD [STM4452]) or (FldB [STM3045] and Fpr [STM4084] and NrdD [STM4452] and NrdG [STM4451]) | -
NDPK6: Nucleoside-diphosphate kinase (ATP:dUDP) | ATP + DUDP <=> ADP + DUTP | cytosol | 2.7.4.6 | Adk [STM0488] or Ndk [STM2526] | -
DUTPDP: DUTP diphosphatase | DUTP + H2O => DUMP + H+ + Diphosphate | cytosol | 3.6.1.-, 3.6.1.23, 3.6.1.9 | Dut [STM3731] | -
NTD1: 5'-nucleotidase (dUMP) | DUMP + H2O => Deoxyuridine + Phosphate | cytosol | 3.1.3.5, 3.1.3.89 | None [STM2332] or SurE [STM2927] or None [STM4559_S] | -
DURIK1: Deoxyuridine kinase (ATP:Deoxyuridine) | ATP + Deoxyuridine => ADP + DUMP + H+ | cytosol | 2.7.1.145, 2.7.1.21 | Tdk [STM1750] | -
TMDS: Thymidylate synthase | DUMP + 5,10-Methylenetetrahydrofolate => 7,8-Dihydrofolate + DTMP | cytosol | 2.1.1.45 | ThyA [STM3001] | -
NTD5: 5'-nucleotidase (dTMP) | DTMP + H2O => Phosphate + Thymidine | cytosol | 3.1.3.35, 3.1.3.89, 3.1.3.5 | None [STM2332] or SurE [STM2927] or None [STM4559_S] | -
TMDK1: Thymidine kinase (ATP:thymidine) | ATP + Thymidine => ADP + DTMP + H+ | cytosol | 2.7.1.145, 2.7.1.21 | Tdk [STM1750] | -
DTMPK: DTMP kinase | ATP + DTMP <=> ADP + DTDP | cytosol | 2.7.4.13, 2.7.4.12, 2.7.4.9 | Tmk [STM1200] | -
NDPK4: Nucleoside-diphosphate kinase (ATP:dTDP) | ATP + DTDP <=> ADP + DTTP | cytosol | 2.7.4.6 | Ndk [STM2526] or Adk [STM0488] | -
NTPP7: Nucleoside triphosphate pyrophosphorylase (dttp) | DTTP + H2O => DTMP + H+ + Diphosphate | cytosol | 3.6.1.19, 3.6.1.9 | YfaO [STM2295] or MazG [STM2954] | -
URIDK2r: Uridylate kinase (dUMP) | ATP + DUMP <=> ADP + DUDP | cytosol | 2.7.4.13, 2.7.4.4, 2.7.4.9 | PyrH [STM0218] | -
NNATr: Nicotinate-nucleotide adenylyltransferase | ATP + H+ + Nicotinate D-ribonucleotide <=> Deamino-NAD+ + Diphosphate | cytosol | 2.7.7.18, 2.7.7.1 | NadD [STM0645] | -
NTD10pp: 5'-nucleotidase (XMP) | H2O + Xanthosine 5'-phosphate => Phosphate + Xanthosine | periplasm | 3.1.3.5 | UshA [STM0494] or AphA [STM4249] | -
NTD11pp: 5'-nucleotidase (IMP) | H2O + IMP => Inosine + Phosphate | periplasm | 3.1.3.5, 3.1.3.99 | AphA [STM4249] or UshA [STM0494] | -
NTD12pp: 5'-nucleotidase (dIMP) (periplasm) | DIMP C10H12N4O7P + H2O => Deoxyinosine + Phosphate | periplasm | - | UshA [STM0494] or AphA [STM4249] | -
NTD1pp: 5'-nucleotidase (dUMP) | DUMP + H2O => Deoxyuridine + Phosphate | periplasm | 3.1.3.5, 3.1.3.89 | UshA [STM0494] or AphA [STM4249] | -
NTD2pp: 5'-nucleotidase (UMP) | H2O + UMP => Phosphate + Uridine | periplasm | 3.1.3.5 | AphA [STM4249] or UshA [STM0494] | -
NTD3pp: 5'-nucleotidase (dCMP) | DCMP + H2O => Deoxycytidine + Phosphate | periplasm | 3.1.3.5, 3.1.3.89 | UshA [STM0494] or AphA [STM4249] | -
NTD4: 5'-nucleotidase (CMP) | CMP + H2O => Cytidine + Phosphate | cytosol | 3.1.3.5, 3.1.3.91 | SurE [STM2927] | -
CYTD: Cytidine deaminase | Cytidine + H2O + H+ => Ammonium + Uridine | cytosol | 3.5.4.5 | Cdd [STM2183] | -
CYTDK2: Cytidine kinase (GTP) | Cytidine + GTP => CMP + GDP + H+ | cytosol | 2.7.1.48, 2.7.1.213 | Udk [STM2122] | -
NTD4pp: 5'-nucleotidase (CMP) | CMP + H2O => Cytidine + Phosphate | periplasm | 3.1.3.5, 3.1.3.91 | AphA [STM4249] or UshA [STM0494] | -
NTD5pp: 5'-nucleotidase (dTMP) | DTMP + H2O => Phosphate + Thymidine | periplasm | 3.1.3.35, 3.1.3.89, 3.1.3.5 | UshA [STM0494] or AphA [STM4249] | -
NTD6pp: 5'-nucleotidase (dAMP) | DAMP + H2O => Deoxyadenosine + Phosphate | periplasm | 3.1.3.5, 3.1.3.89 | AphA [STM4249] or UshA [STM0494] | -
NTD7: 5'-nucleotidase (AMP) | AMP + H2O => Adenosine + Phosphate | cytosol | 3.1.3.5 | SurE [STM2927] | -
ADA: Adenosine deaminase | Adenosine + H2O + H+ => Inosine + Ammonium | cytosol | 3.5.4.4 | Add [STM1463] | -
ADNK1: Adenosine kinase | Adenosine + ATP => ADP + AMP + H+ | cytosol | 2.7.1.74, 2.7.1.20 | Adk [STM0488] | -
NTD7pp: 5'-nucleotidase (AMP) | AMP + H2O => Adenosine + Phosphate | periplasm | 3.1.3.5 | UshA [STM0494] or AphA [STM4249] | -
NTD8pp: 5'-nucleotidase (dGMP) | DGMP + H2O => Deoxyguanosine + Phosphate | periplasm | 3.1.3.5, 3.1.3.89 | UshA [STM0494] or AphA [STM4249] | -
NTD9pp: 5'-nucleotidase (GMP) | GMP + H2O => Guanosine + Phosphate | periplasm | 3.1.3.5 | AphA [STM4249] or UshA [STM0494] | -
NTP3: Nucleoside-triphosphatase (GTP) | GTP + H2O => GDP + H+ + Phosphate | cytosol | 3.6.1.5, 3.6.5.5, 3.6.1.15, 3.6.5.3, 3.6.5.1, 3.6.5.2, 3.6.5.6, 3.6.5.4 | YjeQ [STM4349] | -
NTPP2: Nucleoside triphosphate pyrophosphorylase (gtp) | GTP + H2O => GMP + H+ + Diphosphate | cytosol | 3.6.1.8, 3.6.1.-, 3.6.1.9 | MutT [STM0137] or MazG [STM2954] | -
NTPP6: Nucleoside triphosphate pyrophosphorylase (atp) | ATP + H2O => AMP + H+ + Diphosphate | cytosol | 3.6.1.8, 3.6.1.9 | MazG [STM2954] | -
NTPTP2: Nucleoside triphosphate tripolyhydrolase | GTP + H2O => Guanosine + Inorganic triphosphate | cytosol | - | Dgt [STM0208] | -
RNDR1: Ribonucleoside-diphosphate reductase (ADP) | ADP + Reduced thioredoxin => DADP + H2O + Oxidized thioredoxin | cytosol | 1.17.4.1 | (NrdA [STM2277] and NrdB [STM2278]) or (NrdE [STM2807] and NrdF [STM2808]) | -
NDPK8: Nucleoside-diphosphate kinase (ATP:dADP) | ATP + DADP <=> ADP + DATP | cytosol | 2.7.4.6 | Ndk [STM2526] or Adk [STM0488] | -
NTPP5: Nucleoside triphosphate pyrophosphorylase (datp) | DATP + H2O => DAMP + H+ + Diphosphate | cytosol | 3.6.1.19, 3.6.1.9 | MazG [STM2954] or NtpA [STM1900] | -
NTD6: 5'-nucleotidase (dAMP) | DAMP + H2O => Deoxyadenosine + Phosphate | cytosol | 3.1.3.5, 3.1.3.89 | None [STM2332] or SurE [STM2927] | -
DADA: Deoxyadenosine deaminase | Deoxyadenosine + H2O + H+ => Deoxyinosine + Ammonium | cytosol | 3.5.4.4 | Add [STM1463] | -
DADK: Deoxyadenylate kinase | ATP + DAMP <=> ADP + DADP | cytosol | 2.7.4.11, 2.7.4.13, 2.7.4.3 | Adk [STM0488] or ECW_m3323 | -
DATPHs: DATP amine hydrolysis (spontaneous) | DATP + H2O + H+ => DITP(4-) + Ammonium | cytosol | - | none (spontaneous) | -
NTP11: Nucleoside-triphosphatase (dITP) | DITP(4-) + H2O => DIDP; 2'-deoxyinosine-5'-diphosphate(3-) + H+ + Phosphate | cytosol | - | YjjX [STM4584] | -
NTPP10: Nucleoside triphosphate pyrophosphorylase (ditp) | DITP(4-) + H2O => DIMP C10H12N4O7P + H+ + Diphosphate | cytosol | 3.6.1.66, 3.6.1.- | YggV [STM3103] | -
NTD12: 5'-nucleotidase (dIMP) | DIMP C10H12N4O7P + H2O => Deoxyinosine + Phosphate | cytosol | - | None [STM2332] or SurE [STM2927] | -
RNDR1b: Ribonucleoside-diphosphate reductase (ADP) (glutaredoxin) | ADP + Glutaredoxin (reduced) => DADP + Glutaredoxin (oxidized) + H2O | cytosol | - | (YdhD [STM1433] and (NrdE [STM2807] and NrdF [STM2808])) or (GrxA [STM0872] and (NrdE [STM2807] and NrdF [STM2808])) or (GrxB [STM1165] and (NrdE [STM2807] and NrdF [STM2808])) or (GrxC [STM3702] and (NrdE [STM2807] and NrdF [STM2808])) | -
RNDR2: Ribonucleoside-diphosphate reductase (GDP) | GDP + Reduced thioredoxin => DGDP + H2O + Oxidized thioredoxin | cytosol | 1.17.4.1 | (NrdA [STM2277] and NrdB [STM2278]) or (NrdE [STM2807] and NrdF [STM2808]) | -
DGK1: Deoxyguanylate kinase (dGMP:ATP) | ATP + DGMP <=> ADP + DGDP | cytosol | 2.7.4.13, 2.7.4.12, 2.7.4.8 | Gmk [STM3740] | -
NDPK5: Nucleoside-diphosphate kinase (ATP:dGDP) | ATP + DGDP <=> ADP + DGTP | cytosol | 2.7.4.6 | Ndk [STM2526] or Adk [STM0488] | -
NTPP1: Nucleoside triphosphate pyrophosphorylase (dgtp) | DGTP + H2O => DGMP + H+ + Diphosphate | cytosol | 3.6.1.-, 3.6.1.19, 3.6.1.9 | MazG [STM2954] or MutT [STM0137] | -
NTD8: 5'-nucleotidase (dGMP) | DGMP + H2O => Deoxyguanosine + Phosphate | cytosol | 3.1.3.5, 3.1.3.89 | None [STM2332] or SurE [STM2927] | -
NTPTP1: Nucleoside triphosphate tripolyhydrolase | DGTP + H2O => Deoxyguanosine + Inorganic triphosphate | cytosol | 3.1.5.1 | Dgt [STM0208] | -
RNDR2b: Ribonucleoside-diphosphate reductase (GDP) (glutaredoxin) | GDP + Glutaredoxin (reduced) => DGDP + Glutaredoxin (oxidized) + H2O | cytosol | - | (GrxC [STM3702] and (NrdE [STM2807] and NrdF [STM2808])) or (GrxB [STM1165] and (NrdE [STM2807] and NrdF [STM2808])) or (YdhD [STM1433] and (NrdE [STM2807] and NrdF [STM2808])) or (GrxA [STM0872] and (NrdE [STM2807] and NrdF [STM2808])) | -
RNDR4: Ribonucleoside-diphosphate reductase (UDP) | Reduced thioredoxin + UDP => DUDP + H2O + Oxidized thioredoxin | cytosol | 1.17.4.1 | (NrdA [STM2277] and NrdB [STM2278]) or (NrdE [STM2807] and NrdF [STM2808]) | -
RNDR4b: Ribonucleoside-diphosphate reductase (UDP) (glutaredoxin) | Glutaredoxin (reduced) + UDP => DUDP + Glutaredoxin (oxidized) + H2O | cytosol | - | (GrxB [STM1165] and (NrdE [STM2807] and NrdF [STM2808])) or (GrxC [STM3702] and (NrdE [STM2807] and NrdF [STM2808])) or (YdhD [STM1433] and (NrdE [STM2807] and NrdF [STM2808])) or (GrxA [STM0872] and (NrdE [STM2807] and NrdF [STM2808])) | -
RNTR1c: Ribonucleoside-triphosphate reductase (ATP) (flavodoxin) | ATP + Flavodoxin (reduced) - obsolete => DATP + Flavodoxin (oxidized) - obsolete + H2O | cytosol | - | (FldB [STM3045] and Fpr [STM4084] and NrdD [STM4452] and NrdG [STM4451]) or (FldB [STM3045] and NrdD [STM4452]) or (FldA [STM0694] and NrdD [STM4452]) or (FldA [STM0694] and Fpr [STM4084] and NrdD [STM4452] and NrdG [STM4451]) | -
RNTR2c: Ribonucleoside-triphosphate reductase (GTP) (flavodoxin) | Flavodoxin (reduced) - obsolete + GTP => DGTP + Flavodoxin (oxidized) - obsolete + H2O | cytosol | - | (FldA [STM0694] and NrdD [STM4452]) or (FldB [STM3045] and NrdD [STM4452]) or (FldB [STM3045] and Fpr [STM4084] and NrdD [STM4452] and NrdG [STM4451]) or (FldA [STM0694] and Fpr [STM4084] and NrdD [STM4452] and NrdG [STM4451]) | -
AMPN: AMP nucleosidase | AMP + H2O => Adenine + Alpha-D-Ribose 5-phosphate | cytosol | 3.2.2.4 | Amn [STM2009] | -
AP4AH: Ap4A hydrolase | P1,P4-Bis(5'-adenosyl) tetraphosphate + H2O => 2 ADP + 2 H+ | cytosol | 3.6.1.41 | ApaH [STM0088] | -
AP5AH: Ap5A hydrolase | P1,P5-Bis(5'-adenosyl) pentaphosphate + H2O => ADP + ATP + 2 H+ | cytosol | 3.6.1.61 | ApaH [STM0088] | -
CYTK1: Cytidylate kinase (CMP) | ATP + CMP <=> ADP + CDP | cytosol | 2.7.4.25, 2.7.4.14 | Cmk [STM0980] | -
NDPK3: Nucleoside-diphosphate kinase (ATP:CDP) | ATP + CDP <=> ADP + CTP | cytosol | 2.7.4.6 | Adk [STM0488] or Ndk [STM2526] | -
NTP5: Nucleoside-triphosphatase (CTP) | CTP + H2O => CDP + H+ + Phosphate | cytosol | 3.6.1.5, 3.6.1.15 | YjeQ [STM4349] | -
RNDR3: Ribonucleoside-diphosphate reductase (CDP) | CDP + Reduced thioredoxin => DCDP + H2O + Oxidized thioredoxin | cytosol | 1.17.4.1 | (NrdA [STM2277] and NrdB [STM2278]) or (NrdE [STM2807] and NrdF [STM2808]) | -
NDPK7: Nucleoside-diphosphate kinase (ATP:dCDP) | ATP + DCDP <=> ADP + DCTP | cytosol | 2.7.4.6 | Ndk [STM2526] or Adk [STM0488] | -
NTPP3: Nucleoside triphosphate pyrophosphorylase (dctp) | DCTP + H2O => DCMP + H+ + Diphosphate | cytosol | 3.6.1.9, 3.6.1.12, 3.6.1.65 | MazG [STM2954] or YfaO [STM2295] or None [STM1301] | -
NTD3: 5'-nucleotidase (dCMP) | DCMP + H2O => Deoxycytidine + Phosphate | cytosol | 3.1.3.5, 3.1.3.89 | SurE [STM2927] or None [STM2332] | -
DCYTD: Deoxycytidine deaminase | Deoxycytidine + H2O + H+ => Deoxyuridine + Ammonium | cytosol | 3.5.4.5 | Cdd [STM2183] | -
CYTK2: Cytidylate kinase (dCMP) | ATP + DCMP <=> ADP + DCDP | cytosol | 2.7.4.13, 2.7.4.14, 2.7.4.25 | Cmk [STM0980] | -
DCTPD: DCTP deaminase | DCTP + H2O + H+ => DUTP + Ammonium | cytosol | 3.5.4.13 | Dcd [STM2121] | -
RNDR3b: Ribonucleoside-diphosphate reductase (CDP) (glutaredoxin) | CDP + Glutaredoxin (reduced) => DCDP + Glutaredoxin (oxidized) + H2O | cytosol | - | (YdhD [STM1433] and (NrdE [STM2807] and NrdF [STM2808])) or (GrxB [STM1165] and (NrdE [STM2807] and NrdF [STM2808])) or (GrxA [STM0872] and (NrdE [STM2807] and NrdF [STM2808])) or (GrxC [STM3702] and (NrdE [STM2807] and NrdF [STM2808])) | -
NTPP4: Nucleoside triphosphate pyrophosphorylase (ctp) | CTP + H2O => CMP + H+ + Diphosphate | cytosol | 3.6.1.8, 3.6.1.9, 3.6.1.65 | MazG [STM2954] or None [STM1301] | -
RNTR3c: Ribonucleoside-triphosphate reductase (CTP) (flavodoxin) | CTP + Flavodoxin (reduced) - obsolete => DCTP + Flavodoxin (oxidized) - obsolete + H2O | cytosol | - | (FldB [STM3045] and NrdD [STM4452]) or (FldA [STM0694] and Fpr [STM4084] and NrdD [STM4452] and NrdG [STM4451]) or (FldA [STM0694] and NrdD [STM4452]) or (FldB [STM3045] and Fpr [STM4084] and NrdD [STM4452] and NrdG [STM4451]) | -
23PDE2pp: 2',3'-cyclic-nucleotide phosphodiesterase (UMP) (periplasm) | 2',3'-Cyclic UMP + H2O => 3 UMP + H+ | periplasm | 3.1.4.16 | CpdB [STM4403] | -
3NTD2pp: 3'-nucleotidase (UMP) (periplasm) | 3 UMP + H2O => Phosphate + Uridine | periplasm | 3.1.3.6 | CpdB [STM4403] | -
23PDE4pp: 2',3'-cyclic-nucleotide phosphodiesterase (CMP) (periplasm) | 2',3'-Cyclic CMP + H2O => 3 CMP + H+ | periplasm | 3.1.4.16 | CpdB [STM4403] | -
3NTD4pp: 3'-nucleotidase (CMP) (periplasm) | 3 CMP + H2O => Cytidine + Phosphate | periplasm | 3.1.3.6 | CpdB [STM4403] or SurE [STM2927] | -
23PDE7pp: 2',3'-cyclic-nucleotide phosphodiesterase (AMP) (periplasm) | 2',3'-Cyclic AMP + H2O => 3 AMP + H+ | periplasm | 3.1.4.16 | CpdB [STM4403] | -
3NTD7pp: 3'-nucleotidase (AMP) (periplasm) | 3 AMP + H2O => Adenosine + Phosphate | periplasm | 3.1.3.6 | CpdB [STM4403] or SurE [STM2927] | -
23PDE9pp: 2',3'-cyclic-nucleotide phosphodiesterase (GMP) (periplasm) | 2',3'-Cyclic GMP + H2O => Guanosine 3 phosphate + H+ | periplasm | 3.1.4.16 | CpdB [STM4403] | -
3NTD9pp: 3'-nucleotidase (GMP) (periplasm) | Guanosine 3 phosphate + H2O => Guanosine + Phosphate | periplasm | 3.1.3.6 | CpdB [STM4403] | -

Genes: Add, Adk, CyaA, YqiE, Apt, Cdd, Gmk, Gsk, Gpt, Hpt, RihC, Ndk, NadD, None, SurE, UshA, AphA, YjjX, YjeQ, MazG, MutT, YggV, YfaO, NtpA, Dgt, DeoD, XapA, Udp, NrdA, NrdB, NrdE, NrdF, YdhD, GrxA, GrxB, GrxC, FldB, Fpr, NrdD, NrdG, FldA, Tdk, DeoA, ThyA, Cmk, PyrH, Upp, Udk, CpdB, Amn, ApaH, ECW_m3323, Dcd, Tmk, Dut